Subunit: EIF4G2
Organism: Homo sapiens

Complexes listed under this subunit:
1. EIF4G2 x2 [PDB; PDB:4iul, PDB:3d3m]